alpha-D-glucose-1,6-biphosphate (cpd00907) in ModelSEED biochemistry

formula C6H12O12P2, charge -2, mass 338.0

Formed in:
- ATP + H+ + Glucose-1-phosphate <=> ADP + alpha-D-glucose-1,6-biphosphate (rxn00696, EC 2.7.1.10)
- 2 H+ + 2 Glucose-1-phosphate <=> D-Glucose + alpha-D-glucose-1,6-biphosphate (rxn00705, EC 2.7.1.41)
- H+ + Glucose-1-phosphate + 1,3-Bisphospho-D-glycerate <=> 3-Phosphoglycerate + alpha-D-glucose-1,6-biphosphate (rxn01215, EC 2.7.1.106)